Myod1 (MGI:MGI:97275)
GO-CAM causal activity model. Organism: Mus musculus.

Annotated activities:
- Myod1 has DNA-binding transcription activator activity, RNA polymerase II-specific; input Cdkn1c; occurs in myoblast [PMID 15890200]
- Myod1 has DNA-binding transcription activator activity, RNA polymerase II-specific; input Ankrd2; occurs in myoblast [PMID 15890200]
- Myod1 has DNA-binding transcription activator activity, RNA polymerase II-specific; input Klhl40 [PMID 24361185]
- Myod1 has DNA-binding transcription activator activity, RNA polymerase II-specific; input S100a6; occurs in myoblast [PMID 15890200]
- Myod1 has DNA-binding transcription factor activity [PMID 12486129]
- Myod1 has DNA-binding transcription factor activity; input Dubr; occurs in myoblast [PMID 25686699]
- Myod1 has DNA-binding transcription factor activity, RNA polymerase II-specific [PMID 1846704]
- Myod1 has chromatin DNA binding; output Mymk [PMID 25085416]
- Myod1 has chromatin binding [PMID 24301466]
- Myod1 has chromatin binding; input Myog [PMID 18676376]
- Myod1 has cis-regulatory region sequence-specific DNA binding [PMID 19121967]
- Myod1 has cis-regulatory region sequence-specific DNA binding; input Barx2 [PMID 12486129]
- Myod1 acts causally upstream of or within skeletal muscle tissue development (results in development of skeletal musculature) [PMID 8269513]
- Myod1 acts causally upstream of or within positive regulation of transcription by RNA polymerase II (input Barx2) [PMID 12486129]
- Myod1 acts causally upstream of or within negative regulation of myoblast proliferation [PMID 15890200]
- Myod1 acts causally upstream of or within positive regulation of skeletal muscle tissue regeneration [PMID 17028574]
- Myod1 acts causally upstream of or within regulation of alternative mRNA splicing, via spliceosome [PMID 9525963]
- Myod1 acts causally upstream of or within positive regulation of transcription by RNA polymerase II (input Mrln) [PMID 25640239]
- Myod1 acts causally upstream of or within myoblast fusion [PMID 15890200]
- Myod1 acts causally upstream of or within myoblast differentiation [PMID 12486129]
- Myod1 acts causally upstream of or within positive regulation of transcription by RNA polymerase II (occurs in myotube; input Myh8) [PMID 24301466]
- Myod1 acts causally upstream of or within striated muscle cell differentiation (occurs in skeletal musculature) [PMID 17028574]
- Myod1 acts causally upstream of or within positive regulation of transcription by RNA polymerase II (input Ckm) [PMID 15572127]
- Myod1 acts causally upstream of or within muscle organ development (results in development of vertebral axis musculature) [PMID 15634692]
- Myod1 acts causally upstream of or within skeletal muscle tissue development [PMID 12037571]
- Myod1 acts causally upstream of or within myotube differentiation involved in skeletal muscle regeneration (results in acquisition of features of myotube) [PMID 1348494]
- Myod1 acts causally upstream of or within skeletal muscle fiber adaptation (occurs in myotube) [PMID 19319192]
- Myod1 acts causally upstream of or within myoblast fate determination [PMID 12486129]
- Myod1 acts causally upstream of or within positive regulation of transcription by RNA polymerase II (occurs in tibialis anterior; input Myh8) [PMID 24301466]
- Myod1 acts causally upstream of or within muscle organ development [PMID 15192231]
- Myod1 acts causally upstream of or within positive regulation of transcription by RNA polymerase II [PMID 17855775]
- Myod1 acts causally upstream of or within myotube differentiation [PMID 9234731]
- Myod1 acts causally upstream of or within cellular response to starvation [PMID 19319192]
- Myod1 acts causally upstream of or within cellular response to tumor necrosis factor [PMID 24349514]
- Myod1 acts causally upstream of or within skeletal muscle cell differentiation [PMID 22147266]
- Myod1 acts causally upstream of or within regulation of transcription by RNA polymerase II [PMID 19796622]
- Myod1 acts causally upstream of or within positive regulation of DNA-templated transcription [PMID 12782625]
- Myod1 acts causally upstream of or within cellular response to glucocorticoid stimulus [PMID 19319192]
- Myod1 acts causally upstream of or within skeletal muscle tissue development (results in development of head) [PMID 19531352]
- Myod1 acts causally upstream of or within myoblast differentiation (results in acquisition of features of fibroblast) [PMID 12037571]
- Myod1 acts causally upstream of or within positive regulation of transcription by RNA polymerase II (occurs in myotube; input Myh7; input Myh3) [PMID 24301466]
- Myod1 acts causally upstream of or within positive regulation of transcription by RNA polymerase II (input Myog) [PMID 21832073]
- Myod1 acts causally upstream of or within skeletal muscle fiber development (results in development of myotube) [PMID 19319192]
- Myod1 acts causally upstream of or within skeletal muscle tissue development (results in development of diaphragm) [PMID 12895031]
- Myod1 acts causally upstream of or within cellular response to oxygen levels [PMID 19319192]
- Myod1 has protein binding; input Tsc22d3 [PMID 20124407]
- Myod1 has protein binding; input Tcf3 [PMID 15572127]
- Myod1 has protein binding; input Setd3 [PMID 21832073]
- Myod1 has protein binding; input Tcf4 [PMID 8999959]
- Myod1 has protein binding; input Nupr1 [PMID 19723804]
- Myod1 has protein binding; input Bhlhe40 [PMID 17487425]
- Myod1 has protein binding [PMID 9234731]
- Myod1 has protein binding; input Bhlhe41 [PMID 17487425]
- Myod1 has protein binding; input Smad3 [PMID 11711431]
- Myod1 has sequence-specific DNA binding [PMID 22638570]
- Myod1 has sequence-specific DNA binding; input Mrln [PMID 25640239]
- Myod1 has transcription factor binding; input Nfatc2 [PMID 24301466]
- Myod1 has transcription factor binding; input Ikzf4 [PMID 22638570]
- Myod1 has ubiquitin protein ligase binding; input Fbxo22 [PMID 19319192]
Other statements:
- Myod1 (located in cytoplasm) [PMID 19319192]
- Myod1 (located in myofibril) [PMID 19319192]
- Myod1 (located in nucleus (part of myoblast)) [PMID 22358842]
- Myod1 (located in nucleus (part of myotube)) [PMID 22358842]
- Myod1 (located in nucleus) [PMID 12878168]